Organism: Escherichia coli O6:K15:H31 (strain 536 / UPEC)

Member: 4-hydroxybenzoate octaprenyltransferase, gene ubiA (ECP_4257), UniProt Q0TA22, EC 2.5.1.39
  all-trans-octaprenyl diphosphate + 4-hydroxybenzoate = 4-hydroxy-3-(all-trans-octaprenyl)benzoate + diphosphate [RHEA:27782]
  Cofactors: Mg(2+)
  Location: Cell inner membrane; Multi-pass membrane protein
  Evidence for the pathway: by sequence model
Member: Chorismate pyruvate-lyase, gene ubiC (ECP_4256), UniProt Q0TA23, EC 4.1.3.40
  chorismate = 4-hydroxybenzoate + pyruvate [RHEA:16505]
  Location: Cytoplasm
  Function: Removes the pyruvyl group from chorismate, with concomitant aromatization of the ring, to provide 4-hydroxybenzoate (4HB) for the ubiquinone pathway.
  Evidence for the pathway: by sequence model
Member: 3-octaprenyl-4-hydroxybenzoate carboxy-lyase, gene ubiD (ECP_4056), UniProt Q0TAL3, EC 4.1.1.98
  a 4-hydroxy-3-(all-trans-polyprenyl)benzoate + H(+) = a 2-(all-trans-polyprenyl)phenol + CO2 [RHEA:41680]
  Cofactors: prenylated FMN, Mn(2+)
  Location: Cell membrane; Peripheral membrane protein
  Evidence for the pathway: by sequence model
Member: Ubiquinone/menaquinone biosynthesis C-methyltransferase UbiE, gene ubiE (ECP_4048), UniProt Q0TAM1, EC 2.1.1.163, 2.1.1.201
  a 2-demethylmenaquinol + S-adenosyl-L-methionine = a menaquinol + S-adenosyl-L-homocysteine + H(+) [RHEA:42640]
  a 2-methoxy-6-(all-trans-polyprenyl)benzene-1,4-diol + S-adenosyl-L-methionine = a 5-methoxy-2-methyl-3-(all-trans-polyprenyl)benzene-1,4-diol + S-adenosyl-L-homocysteine + H(+) [RHEA:28286]
  Evidence for the pathway: by sequence model
Member: Ubiquinone biosynthesis O-methyltransferase, gene ubiG (ECP_2275), UniProt Q0TFL0, EC 2.1.1.222, 2.1.1.64
  a 3-demethylubiquinol + S-adenosyl-L-methionine = a ubiquinol + S-adenosyl-L-homocysteine + H(+) [RHEA:44380]
  a 3-(all-trans-polyprenyl)benzene-1,2-diol + S-adenosyl-L-methionine = a 2-methoxy-6-(all-trans-polyprenyl)phenol + S-adenosyl-L-homocysteine + H(+) [RHEA:31411]
  Evidence for the pathway: by sequence model
Regulator: Probable protein kinase UbiB, gene ubiB (ECP_4050), UniProt Q0TAL9, EC 2.7.-.-
  Location: Cell inner membrane; Multi-pass membrane protein
  Function: Is probably a protein kinase regulator of UbiI activity which is involved in aerobic coenzyme Q (ubiquinone) biosynthesis.

Pathway: ubiquinone biosynthesis (cofactor biosynthesis) in Escherichia coli O6:K15:H31 (strain 536 / UPEC).
